Exon junction complex
Type: complex
Organism: Homo sapiens
Identifier: SIGNOR-C369
Members: CASC3, EIF4A3, MAGOH, RBM8A

Curated causal relations that act on it:
- CASC3 (Protein CASC3) is a component of Exon junction complex (complex).
  Evidence (PMID 16923391; in vitro): The EJC is deposited onto mRNA during splicing and is transported to the cytoplasm where it influences translation, surveillance, and localization of the spliced mRNA. The complex is formed by the association of four proteins (eIF4AIII, Barentsz [Btz], Mago, and Y14), mRNA, and ATP.
- EIF4A3 (Eukaryotic initiation factor 4A-III) is a component of Exon junction complex (complex).
  Evidence (PMID 16923391; in vitro): The EJC is deposited onto mRNA during splicing and is transported to the cytoplasm where it influences translation, surveillance, and localization of the spliced mRNA. The complex is formed by the association of four proteins (eIF4AIII, Barentsz [Btz], Mago, and Y14), mRNA, and ATP.
- MAGOH (Protein mago nashi homolog) is a component of Exon junction complex (complex).
  Evidence (PMID 16923391; in vitro): The EJC is deposited onto mRNA during splicing and is transported to the cytoplasm where it influences translation, surveillance, and localization of the spliced mRNA. The complex is formed by the association of four proteins (eIF4AIII, Barentsz [Btz], Mago, and Y14), mRNA, and ATP.
- RBM8A (RNA-binding protein 8A) is a component of Exon junction complex (complex).
  Evidence (PMID 16923391; in vitro): The EJC is deposited onto mRNA during splicing and is transported to the cytoplasm where it influences translation, surveillance, and localization of the spliced mRNA. The complex is formed by the association of four proteins (eIF4AIII, Barentsz [Btz], Mago, and Y14), mRNA, and ATP.